BUB1
Organism: Homo sapiens

Complexes listed under this subunit:
1. BUB1, CENPF [KEGG-MEDICUS]
2. BUB1 x4, KNL1 x4 [PDB; PDB:4a1g]
3. BUB1 x2 [PDB; PDB:5dmz, PDB:4qpm]
4. BUB1 x2, MAD1L1 x2 [PDB; PDB:7b1f, PDB:7b1j, PDB:7b1h]
5. BUB1-BUB3 complex: BUB1, BUB3 [CORUM, Compleat; PMID 15525512]